# Q792Y8
Organism: Mus musculus

Receptors in cell-cell communication lists:
F2r (Proteinase-activated receptor 1): listed by OmniPath ligrecextra; stimulation
F2rl1 (Proteinase-activated receptor 2): listed by OmniPath ligrecextra; stimulation; PMID 10978167
F2rl2 (Proteinase-activated receptor 3): listed by OmniPath ligrecextra; stimulation
F2rl3 (Proteinase-activated receptor 4): listed by OmniPath ligrecextra; stimulation
G3XA13: listed by OmniPath ligrecextra; stimulation